FZD6 (frizzled family receptor 6)
Signalling relations curated in SPIKE. Organism: Homo sapiens.

Member of: Frizzled (family)
Upstream: SFRP1 inhibits (-) FZD6 by physical interaction [Bafico 1999, PMID 10347172]
Interacts with: WNT4 [PMID 10557084]